MNXR175485: GLUTAREDOXIN-RXN.c

Reaction: Ox-Glutaredoxins + 2 e(-) = Red-Glutaredoxins
Not balanced or not checked.
Compounds:
- Ox-Glutaredoxins (MNXM733040; seedM:cpd27732), C10H14N5O4S2*4, charge 1, SMILES [*]NC(=O)C1CSSCC([NH2+][*])C(=O)NC([*])C(=O)NC([*])C(=O)N1
- e(-) (MNXM861; chebi:10545)
- Red-Glutaredoxins (MNXM738116; seedM:cpd28057), C10H14N5O4S2*4, charge -1, SMILES [*]NC(=O)C(C[S-])NC(=O)C([*])NC(=O)C([*])NC(=O)C(C[S-])[NH2+][*]

The same reaction in each source database:
- ModelSEED rxn19838 (GLUTAREDOXIN-RXN.c): 2 H+ + 2 e- + Ox-Glutaredoxins = Red-Glutaredoxins
